TNFRSF10 (Tumor necrosis factor receptor superfamily members 10-type)
Signalling relations curated in SPIKE. Organism: Homo sapiens.

Family with members: TNFRSF10B, TNFRSF10A, TNFRSF10C, TNFRSF10D